KLF12 (Kruppel-like factor 12)
Signalling relations curated in SPIKE. Organism: Homo sapiens.

- Interacts with: EHMT2 (IP) [PMID 16189514]